Relations of Homo sapiens PMS2P2 in Comparative Toxicogenomics Database, through Pathway Commons
This database curates links between chemicals and genes. Its gene-to-gene pairs are inferred by rule, often only because both genes are linked to the same chemical, so the cited papers may not show a direct effect.

PMS2P2 has its expression controlled by NOG [PMID 27188386].
PMS2P2 is affected by (+)-catechin [PMID 24763279]; cobalt dichloride [PMID 19376846]; copper(II) oxide [PMID 22077320]; dorsomorphin [PMID 27188386]; p-chloromercuribenzoic acid [PMID 27188386]; sunitinib [PMID 31533062]; tert-butyl hydroperoxide [PMID 15336504]; valproic acid [PMID 23179753, 24383497, 26272509, 27188386]; zoledronic acid [PMID 20977926].